Candidate Homo sapiens genes, from OCR of the figure and alias matching: MTOR, BDNF, ARC

Caption: Signalling pathways underlying neuronal survival and cognitive performance. Flavonoids activate ERK-CREB pathway and the PI3 kinase-mTOR cascade leading to changes in synaptic plasticity. They are also capable of influencing neurogenesis through the activation of PI3 kinase-Akt-eNOS
Paper: The neuroprotective potential of flavonoids: a multiplicity of effects. David Vauzour, et al. Genes Nutr. 2008 Dec;3(3-4):115-126. PMC2593006, F3
Pathway figure: Signalling pathways underlying neuronal survival and cognitive performance
